Pathway: phospholipid metabolism
Organism: Campylobacter jejuni subsp. doylei (strain ATCC BAA-1458 / RM4099 / 269.97)

Class: Lipid metabolism

Member: Phosphate acyltransferase, gene plsX (JJD26997_1629), UniProt A7H540, EC 2.3.1.274
  a fatty acyl-[ACP] + phosphate = an acyl phosphate + holo-[ACP] [RHEA:42292]
  Location: Cytoplasm
  Evidence for the pathway: by sequence model
Member: Glycerol-3-phosphate acyltransferase, gene plsY (JJD26997_1601), UniProt A7H515, EC 2.3.1.275
  an acyl phosphate + sn-glycerol 3-phosphate = a 1-acyl-sn-glycero-3-phosphate + phosphate [RHEA:34075]
  Location: Cell inner membrane; Multi-pass membrane protein
  Evidence for the pathway: by sequence model
